L-histidine biosynthesis in Persephonella marina (strain DSM 14350 / EX-H1)

Class: Amino-acid biosynthesis

Sub-pathway: L-histidine from 5-phospho-alpha-D-ribose 1-diphosphate
Step 4 of 9: 1-(5-phosphoribosyl)-5-[(5-phosphoribosylamino)methylideneamino] imidazole-4-carboxamide isomerase, gene hisA (PERMA_1646), UniProt C0QRW6, EC 5.3.1.16
  1-(5-phospho-beta-D-ribosyl)-5-[(5-phospho-beta-D-ribosylamino)methylideneamino]imidazole-4-carboxamide = 5-[(5-phospho-1-deoxy-D-ribulos-1-ylimino)methylamino]-1-(5-phospho-beta-D-ribosyl)imidazole-4-carboxamide [RHEA:15469]
  Location: Cytoplasm
  Evidence for the pathway: by sequence model
Step 5 of 9: Imidazole glycerol phosphate synthase subunit HisF, gene hisF (PERMA_0864), UniProt C0QPQ6, EC 4.3.2.10
  5-[(5-phospho-1-deoxy-D-ribulos-1-ylimino)methylamino]-1-(5-phospho-beta-D-ribosyl)imidazole-4-carboxamide + L-glutamine = D-erythro-1-(imidazol-4-yl)glycerol 3-phosphate + 5-amino-1-(5-phospho-beta-D-ribosyl)imidazole-4-carboxamide + L-glutamate + H(+) [RHEA:24793]
  Location: Cytoplasm
  Function: IGPS catalyzes the conversion of PRFAR and glutamine to IGP, AICAR and glutamate. The HisF subunit catalyzes the cyclization activity that produces IGP and AICAR from PRFAR using the ammonia provided by the HisH subunit.
  Evidence for the pathway: by sequence model
Step 6 of 9: Imidazoleglycerol-phosphate dehydratase, gene hisB (PERMA_0544), UniProt C0QUG8, EC 4.2.1.19
  D-erythro-1-(imidazol-4-yl)glycerol 3-phosphate = 3-(imidazol-4-yl)-2-oxopropyl phosphate + H2O [RHEA:11040]
  Location: Cytoplasm
  Evidence for the pathway: by sequence model
